# Ceramide inositol phosphomannosylinositol (t20:0)

SwissLipids class SLM:000509171.
Synonyms: an inositol phosphomannosylinositol-1-phospho-N-acyl-4R-hydroxyeicosasphinganine | inositol phosphomannosylinositol-1-phospho-N-acyl-4R-hydroxyicosasphinganine(2-) | Ins-1-6-Man-1-2-Ins-1-P-Cer(t20:0)(2-)
Parent class: Ins-1-P-6-Man-1-2-Ins-1-P-Cer
Formula: C39H72NO25P2R
SMILES: N([C@H]([C@@H]([C@@H](CCCCCCCCCCCCCCCC)O)O)COP([O-])(=O)O[C@H]1[C@@H]([C@H]([C@@H]([C@H]([C@H]1O)O)O)O)OC2[C@H]([C@H]([C@@H]([C@H](O2)COP([O-])(=O)O[C@H]3[C@@H]([C@H]([C@@H]([C@H]([C@H]3O)O)O)O)O)O)O)O)C(=O)*
ChEBI: CHEBI:139091
Lipid structures in the class: 21